MNXR103063: Pyruvate synthase

Reaction: propanoyl-CoA (MNXM1364266) + CO2 (MNXM13) + Ferredoxin (reduced form 4:2) (MNXM145542) = Ferredoxin (oxidized form 4:2) (MNXM145541) + 2-oxobutanoate (MNXM159) + CoA (MNXM727276)
Not balanced or not checked.

The same reaction in each source database:
- BiGG POR3b (Pyruvate synthase): CO2 CO2 + H+ + Propanoyl-CoA + Ferredoxin (reduced form 4:2) = 2-Oxobutanoate + Coenzyme A + Ferredoxin (oxidized form 4:2)
